Candidate Homo sapiens genes, from OCR of the figure and alias matching: FGF4, FGF5, FGF3, FGF8, EPO, CRH, WNT3, CCK, NRG3, NRG1, BDNF, GDNF, DRD4, DRD2, DRD5, ADCY1, ADCY2, ADCY4, BMP3, SMO, LRP5, JAK2, GRB2, SRC, MTOR

Caption: . Representation of G protein-coupled receptor related signaling pathway affected by the hypermethylated promoter CpG island (CGI) genes. Hypermethylated promoter CGI genes are marked as red.
Paper: Classification of Colon Cancer Patients Based on the Methylation Patterns of Promoters. Wonyoung Choi, et al. Genomics Inform. 2016 Jun;14(2):46-52. PMC4951400, F4
Pathway figure: Classification of Colon Cancer Patients Based on the Methylation Patterns of Promoters
